A biochemical reaction

[Equation]
Salicin 6-phosphate + H2O <=> Salicyl alcohol + beta-D-Glucose 6-phosphate

[Compounds]
  H2O (C00001, H2O)
  beta-D-Glucose 6-phosphate (C01172, C6H13O9P)
  Salicyl alcohol (C02323, C7H8O2)
  Salicin 6-phosphate (C06188, C13H19O10P)

[Substrate-product pairs]
  Salicyl alcohol / Salicin 6-phosphate (RC00171)
  beta-D-Glucose 6-phosphate / Salicin 6-phosphate (RC00714)

[Pathways]
  Glycolysis / Gluconeogenesis (map00010)

The reaction described above: salicin 6-phosphate glucohydrolase
KEGG reaction R05134

[Enzymes]
  6-phospho-beta-glucosidase (EC 3.2.1.86)

[Orthologs]
  6-phospho-beta-glucosidase (celF, K01222): E. coli chbF
  6-phospho-beta-glucosidase (bglA, K01223): E. coli ascB, bglA, bglB

[Cross-references]
  RHEA: 33130
